Organism: Homo sapiens

Steps in order:

Step 1: AHCY:NAD+ tetramer hydrolyses AdoHcy
Adenosylhomocysteinase (AHCY) is a tetrameric, NAD+-bound, cytosolic protein that regulates all adenosylmethionine-(AdoMet) dependent transmethylations by hydrolysing the feedback inhibitor adenosylhomocysteine (AdoHcy) to homocysteine (HCYS) and adenosine (Ade-Rib) (Turner et al. 1998, Yang et al. 2003).
Inputs: H2O + SAH
Outputs: HCYS + Ade-Rib
Compartment: cytosol
Catalysed by: AHCY:NAD+ tetramer, adenosylhomocysteinase activity (EC 3.13.2.1)
Where:
  SAH = S-adenosyl-L-homocysteine zwitterion
  HCYS = L-homocysteine zwitterion
  Ade-Rib = adenosine
  AHCY:NAD+ tetramer = complex of 4 AHCY:NAD+
  AHCY:NAD+ = complex of AHCY, NAD
References, PMID: 9586999, 12590576
Follows, from another pathway: 6-mercaptopurine can be S-methylated; TMT transfers CH3 from AdoMet to BME; Pyridine can be N-methylated; COMT transfer CH3 from AdoMet to 3,4DHBNZ
Next: step 3, step 2, step 4
Leads on, in another pathway, to: L-homocysteine + L-serine => H2O + L,L-cystathionine; Excess homocysteine yields homolanthionine and H2S; Homocysteine is degraded to oxobutanoate and H2S

Step 2: Remethylation of homocysteine via betaine degradation
Remethylation of homocysteine (HCYS) to methionine (L-Met) can also proceed by using betaine (BET) as a methyl donor, which is oxidised to dimethylglycine (DMGLY). This reaction is also part of choline catabolism, thereby providing a link to folate-dependent, one-carbon metabolism (Li et al. 2008).
Inputs: BET + HCYS
Outputs: L-methionine + DMGLY
Compartment: cytosol
Catalysed by: BHMT:Zn2+ tetramer, betaine-homocysteine S-methyltransferase activity (EC 2.1.1.5)
Where:
  BET = glycine betaine
  L-methionine = L-methionine zwitterion
  DMGLY = N,N-dimethylglycine zwitterion
  BHMT:Zn2+ tetramer = complex of 4 BHMT:Zn2+
  BHMT:Zn2+ = complex of BHMT, Zn2+
References, PMID: 18457970
Follows, from another pathway: BET translocates from mitochondrial matrix to cytosol
Next: step 5
Leads on, in another pathway, to: DMGLY translocates from cytosol to mitochondrial matrix

Step 3: Methionine is reformed
Methionine synthase (MTR) mediates the continuous shuttling of cobalamin (Cbl) between two forms, cob(I)alamin and MeCbl. In this half reaction, the methyl group from MeCbl is transferred to homocysteine (HYCS) to form methionine and regenerate cob(I)alamin (Hall et al. 2000; Leclerc et al. 1996).
Inputs: MTRR:MTR:MeCbl + HCYS
Outputs: L-methionine + MTRR:MTR:cob(I)alamin
Compartment: cytosol
Catalysed by: MTRR:MTR:MeCbl, methionine synthase activity (active unit: MTR) (EC 2.1.1.13)
Where:
  MTRR:MTR:MeCbl = complex of MTR:Zn2+:MeCbl, MTRR:FMN:FAD
  MTR:Zn2+:MeCbl = complex of MTR, MeCbl, Zn2+
  MeCbl = methylcobalamin
  MTRR:FMN:FAD = complex of FAD(3-), FMN, MTRR
  MTRR:MTR:cob(I)alamin = complex of MTRR:FMN:FAD, MTR:Zn2+:cob(I)alamin
  MTR:Zn2+:cob(I)alamin = complex of B12s, MTR, Zn2+
  B12s = cob(I)alamin(1-)
References, PMID: 10978155, 8968737
Follows, from another pathway: MTRR reduces cob(II)alamin to meCbl; FPGS-2 transforms 5-methyl-THF to 5-methyl-THFPG; MTHFR dimer reduces 5,10-methylene-THFPG to 5-methyl-THFPG
Next: step 5
Leads on, in another pathway, to: MTR transfers CH3 group from 5-methyl-THF to cob(I)alamin

Step 4: BHMT2 tetramer transfers CH3 group from SMM to LHCYS
L-homocysteine (LHCYS) is derived from L-methionine (L-Met) and can either be remethylated to reform L-Met or take part in cysteine biosynthesis via the trans-sulfuration pathway. LHCYS remethylation can occur by the action of two enzymes; cobalamin-dependent methionine synthase and betaine-homocysteine methyltransferase, using methyltetrahydrofolate and betaine respectively as methyl donors. A third enzyme, S-methylmethionine-homocysteine S-methyltransferase (BHMT2), can use S-methylmethionine (SMM) as the methyl donor to methylate LHCYS and reform L-Met. BHMT2 is a tetrameric, cytosolic enzyme that requires one Zn2+ ion per subunit as cofactor (Szegedi et al. 2008).
Inputs: SMM + HCYS
Outputs: 2 L-methionine + H+
Compartment: cytosol
Catalysed by: BHMT2:Zn2+ tetramer, S-methylmethionine-homocysteine S-methyltransferase activity (EC 2.1.1.10)
Where:
  SMM = S-methyl-L-methionine zwitterion
  BHMT2:Zn2+ tetramer = complex of 4 BHMT2:Zn2+
  BHMT2:Zn2+ = complex of BHMT2, Zn2+
References, PMID: 18230605
Next: step 5

Step 5: MAT1A multimers transfer Ado from ATP to L-Met
S-adenosylmethionine (AdoMet, SAM) is an essential metabolite in all cells. AdoMet is a precursor in the synthesis of polyamines. Methionine adenosyltransferases (MAT) catalyse the only known AdoMet biosynthetic reaction from methionine (L-Met) and ATP. In mammalian tissues, three different forms of MAT (MAT I, MAT III and MAT II) have been identified that are the product of two different genes (MAT1A and MAT2A). MAT1A binds 1 K+ and 2 Mg2+ (or Co2+, not shown here) in tetrameric or dimeric form (Corrales et al. 2002, Mato et al. 1997).
Inputs: L-methionine + H2O + ATP
Outputs: Pi + SAM + PPi
Compartment: cytosol
Catalysed by: MAT1A multimers, methionine adenosyltransferase activity (EC 2.5.1.6)
Where:
  SAM = S-adenosyl-L-methionine zwitterion
  MAT1A multimers = any of MAT1A:K+:2Mg2+ tetramer, MAT1A:K+:2Mg2+ dimer
  MAT1A:K+:2Mg2+ tetramer = complex of 4 MAT1A:K+:2Mg2+
  MAT1A:K+:2Mg2+ = complex of 2 Mg2+, MAT1A, K+
  MAT1A:K+:2Mg2+ dimer = complex of 2 MAT1A:K+:2Mg2+
References, PMID: 12163696, 9175157
Follows, from another pathway: Transamination of MOB to methionine
Leads on, in another pathway, to: SLC25A26 exchanges cytosolic AdoMet for mitochondrial AdoHcy; S-Adenosyl methionine <=> Decarboxylated-Adenosyl methionine + CO2; 6-mercaptopurine can be S-methylated; TMT transfers CH3 from AdoMet to BME; Pyridine can be N-methylated; COMT transfer CH3 from AdoMet to 3,4DHBNZ

Genes (sub-pathways included) (28): ADI1, ADO, AHCY, APIP, BHMT, BHMT2, CBS, CDO1, CSAD, CTH, ENOPH1, ETHE1, FMO1, GADL1, GOT1, GOT2, MAT1A, MPST, MRI1, MTAP, MTR, MTRR, SLC25A10, SQOR, SUOX, TST, TSTD1, TXN2

Name of the pathway: Sulfur amino acid metabolism
Reactome R-HSA-1614635; GO: sulfur amino acid metabolic process (GO:0000096)

Parent pathway: Amino acid and derivative metabolism
Contains the pathways:
- Degradation of cysteine and homocysteine
- Methionine salvage pathway
- Cysteine formation from homocysteine

The main sulfur amino acids are methionine, cysteine, homocysteine and taurine. Of these, the first two are proteinogenic.
This group of reactions contains all processes that 1) break down sulfur amino acids, 2) interconvert between them, and 3) synthesize them from solved sulfide which comes from sulfate assimilation and reduction. Only plants and microorganisms employ all processes. Humans cannot de novo synthesize any sulfur amino acid, nor convert cysteine to methionine (Brosnan & Brosnan, 2006).
References, PMID: 16702333